# The Monovalent Cation:Proton Antiporter-2 (CPA2) Family (TC 2.A.37)

Transporter Classification Database family. Class 2: Electrochemical Potential-driven Transporters; subclass 2.A: Porters (uniporters, symporters, antiporters). Superfamily: CPA Superfamily. 34 transport systems.

2.A.37.1.1  Glutathione-regulated K+ efflux protein C, KefC; regulated by ancillary protein KefF (YabF)
Example: KefCF of E. coli KefC (P03819) KefF (P0A754) [Bacteria]
Substrates: potassium(1+)
Proteins: kefC (P03819) - Glutathione-regulated potassium-efflux system protein KefC - Escherichia coli (strain K12) - 12 TMS - Cell inner membrane / Multi-pass membrane protein; kefF (P0A754) - Glutathione-regulated potassium-efflux system ancillary protein KefF - Escherichia coli (strain K12) - Cell inner membrane / Multi-pass membrane protein
Structures: 3EYW, 3L9W, 3L9X
PMIDs: 2046548, 1630901, 9278503, 16738553, 6159575, 1325937, 15919996, 11053405
Pfam: PF00999, PF02254, PF02525

2.A.37.1.2  Glutathione-regulated K+ efflux protein B, KefB; regulated by ancillary protein KefG (YheR)
Example: KefBG of E. coli KefB (P45522) KefG (P0A756) [Bacteria]
Substrates: potassium(1+)
Proteins: kefG (P0A756) - Glutathione-regulated potassium-efflux system ancillary protein KefG - Escherichia coli (strain K12) - Cell inner membrane / Multi-pass membrane protein; kefB (P45522) - Glutathione-regulated potassium-efflux system protein KefB - Escherichia coli (strain K12) - 13 TMS - Cell inner membrane / Multi-pass membrane protein
PMIDs: 9278503, 16738553, 3301813, 15919996, 11053405
Pfam: PF00999, PF02254, PF02525

2.A.37.1.3  The K + efflux pump, KefB (Wei et al., 2007)
Example: KefB of Alkalimonas amylolytica (Q0ZAH7) [Bacteria]
Substrates: potassium(1+)
Protein: kefB (Q0ZAH7) - Putative K(+) efflux antiporter KefB - Alkalimonas amylolytica - 13 TMS - Cell membrane / Multi-pass membrane protein
PMIDs: 17600061
Pfam: PF00999, PF02080, PF02254

2.A.37.1.4  K+ efflux antiporter 1, chloroplastic (AtKEA1). Localizes to the chloroplast inner envelope membrane and is essential for normal osmoregulation (Kunz et al. 2014).
Example: KEA1 of Arabidopsis thaliana [Plants]
Substrates: potassium(1+), hydron
Protein: KEA1 (Q9ZTZ7) - K(+) efflux antiporter 1, chloroplastic - Arabidopsis thaliana (Mouse-ear cress) - 14 TMS - Plastid / Multi-pass membrane protein
PMIDs: 11130712, 11500563, 12938931, 12766230, 15028209, 18431481, 19376835
Pfam: PF00999, PF02254

2.A.37.1.5  Inner membrane protein YbaL
Example: YbaL of Escherichia coli [Bacteria]
Protein: ybaL (P39830) - Putative cation/proton antiporter YbaL - Escherichia coli (strain K12) - 13 TMS - Cell inner membrane / Multi-pass membrane protein
Structures: 3FWZ
PMIDs: 9278503, 16738553, 7721718, 15919996
Pfam: PF00999, PF02254

2.A.37.1.6  K+ efflux - K+:H+ antiporter 3 (AtKEA3) of 776 aas and 13 TMSs. Localizes to the thylakoid membrane of the chloroplast. It modulates pmf partitioning through H+ efflux from the lumen, which is critical for photosynthetic acclimation after transitions from high to low light intensity (Armbruster et al. 2014; Kunz et al. 2014).
Example: KEA3 of Arabidopsis thaliana [Plants]
Substrates: potassium(1+), hydron
Protein: KEA3 (Q9M0Z3) - K(+) efflux antiporter 3, chloroplastic - Arabidopsis thaliana (Mouse-ear cress) - 13 TMS - Plastid / Multi-pass membrane protein
PMIDs: 10617198, 14593172, 11500563, 18431481
Pfam: PF00999, PF02254

2.A.37.1.7  Chloroplastic K+ efflux antiporter 2, AtKEA2. Cation preference: K+ > Cs+ > Li+ > Na+ (Aranda-Sicilia et al. 2012). The N-terminal hydrophilic domain show sequence similarity to members of the MPA1-C family (8.A.3.1.2). Localizes to the chloroplast inner envelope membrane and plays a role in chloroplast integrity (Kunz et al. 2014). It is up-regulated under salt stress conditions (Yang et al. 2018).
Example: KEA2 of Arabidopsis thaliana [Plants]
Substrates: lithium(1+), sodium(1+), potassium(1+), caesium(1+)
Protein: KEA2 (O65272) - K(+) efflux antiporter 2, chloroplastic - Arabidopsis thaliana (Mouse-ear cress) - 14 TMS - Plastid / Multi-pass membrane protein
PMIDs: 10617198, 14993207, 11500563, 12938931, 18431481
Pfam: PF00999, PF02254

2.A.37.1.8  K+ efflux antiporter 5 (AtKEA5)
Example: KEA5 of Arabidopsis thaliana [Plants]
Substrates: potassium(1+)
Protein: KEA5 (Q8VYR9) - K(+) efflux antiporter 5 - Arabidopsis thaliana (Mouse-ear cress) - 13 TMS - Membrane / Multi-pass membrane protein
PMIDs: 9628582, 14593172, 11500563
Pfam: PF00999

2.A.37.1.9  Glutathione-regulated potassium-efflux system, KefB of 416 aas and 13 TMSs.
Example: KefB of Helicobacter pylori
Substrates: potassium(1+)
Protein: J0HUB5 - Glutathione-regulated potassium-efflux system protein - Helicobacter pylori CPY1962 - 13 TMS

2.A.37.1.10  CPA2 family member of 627 aas and 12 TMSs
Example: CPA2 member of Simonsiella muelleri
Protein: V9HMH9 - Monovalent cation:proton antiporter-2 (CPA2) family transporter - Simonsiella muelleri ATCC 29453 - 12 TMS

2.A.37.1.11  Transmembrane and coiled-coil domain 3,TMCO3 of 677 aas and 13 TMSs. When mutated causes cornea guttata and anterior polar cataracts. he encoding gene is expressed in the human cornea, lens capsule, and choroid-retinal pigment epithelium (Chen et al. 2016).
Example: TMCO3 of Homo sapiens
Protein: SLC9D1 (Q6UWJ1) - Solute carrier family 9 member D1 - Homo sapiens (Human) - 13 TMS - Membrane / Multi-pass membrane protein

2.A.37.1.12  Iron-regulated MagA protein. Deletion mutants of magA show apparently normal magnetosomes and growth in spite of an early report to the contrary (Uebe et al. 2012).
Example: MagA of Magnetospirillum sp. strain AMB-1 [Magnetotactic bacteria]
Protein: magA (Q50411) - Iron transporter MagA - Paramagnetospirillum magneticum (strain ATCC 700264 / AMB-1) (Magnetospirillum magneticum) - 13 TMS - Cell membrane / Multi-pass membrane protein
PMIDs: 8537318, 7499342
Pfam: PF00999

2.A.37.1.13  K+ efflux antiporter 4, Kea4, of 592 aas and 14 TMSs in a 1 + 13 TMS arrangement.
Example: Eukaryota Viridiplantae, Streptophyta Kea4 of Arabidopsis thaliana
Substrates: potassium(1+)
Protein: KEA4 (Q9ZUN3) - K(+) efflux antiporter 4 - Arabidopsis thaliana (Mouse-ear cress) - 14 TMS - Golgi apparatus membrane / Multi-pass membrane protein

2.A.37.2.1  Na+:H+ antiporter, NapA
Example: NapA of Enterococcus hirae [Bacteria]
Substrates: sodium(1+), hydron
Protein: napA (P26235) - Na(+)/H(+) antiporter - Enterococcus hirae - 13 TMS - Cell membrane / Multi-pass membrane protein
PMIDs: 1312090, 1325937
Pfam: PF00999

2.A.37.2.2  The Na+/H+-K+ antiporter, GerN (spore germination protein-N) (Southworth et al., 2001).
Example: GerN of Bacillus cereus [Gram-positive bacteria]
Substrates: sodium(1+), potassium(1+), hydron
Protein: gerN (Q9KI10) - Na(+)/H(+)-K(+) antiporter GerN - Bacillus cereus - 13 TMS - Membrane / Multi-pass membrane protein
PMIDs: 11133940
Pfam: PF00999

2.A.37.2.3  Spore germination protein, GrmA
Example: GrmA of Bacillus megaterium [Gram-positive bacteria]
Protein: Q45308 - GrmA - Bacillus megaterium - 13 TMS - Membrane / Multi-pass membrane protein
PMIDs: 8867604
Pfam: PF00999

2.A.37.2.4  The high-affinity (Km(Na+)=0.7 mM) Na+(Li+):H+ thylakoid membrane antiporter, NhaS3 (essential for growth; promotes Na+ resistance; expressed in the presence of high CO2 concentrations; under circadian control (Tsunekawa et al. 2009).
Example: NhaS3 of Synechocystis sp. PCC6803 [Bacteria]
Substrates: lithium(1+), sodium(1+), hydron
Protein: nhaS3 (Q55190) - High-affinity Na(+)/H(+) antiporter NhaS3 - Synechocystis sp. (strain ATCC 27184 / PCC 6803 / Kazusa) - 11 TMS - Cell inner membrane / Multi-pass membrane protein
PMIDs: 8905231
Pfam: PF00999

2.A.37.2.5  Na+/H+ exchanger of 732 aas. The exchanger is the N-terminal domain, and the C-terminal domain is in the cl00292 superfamily of adenine nucleotide alpha hydrolases. This superfamily includes N-type ATP PPases, ATP sulphurylases, Universal Stress Response proteins and electron transfer flavoproteins (ETF). The domain forms a apha/beta/apha fold which binds to adenosine nucleotides.
Example: NHA homologue of Chlorobium limicola [Chlorobi]
Substrates: sodium(1+), hydron
Protein: B3EE21 - Sodium/hydrogen exchanger - Chlorobium limicola (strain DSM 245 / NBRC 103803) - 13 TMS

2.A.37.2.6  Putative Na+:H+ antiporter of 388 aas and 10 TMSs, Nha.
Example: Nha of Bdellovibrio bacteriovorus
Substrates: sodium(1+), hydron
Protein: BD_RS09930 (Q6ML49) - Putative Na+/H+ exchange protein - Bdellovibrio bacteriovorus (strain ATCC 15356 / DSM 50701 / NCIB 9529 / HD100) - 10 TMS

2.A.37.2.7  Na+/H+ antiporter of 386 aas and 13 predicted TMSs, NapA. The 3-d structure is known (PDB# 4BWZ; 4BZ2; 4BZ3). In the NapA structure, the core and dimerization domains are in different positions to those seen in the E. coli NhaA, and a negatively charged cavity is open to the outside. The extracellular cavity allows access to a strictly conserved aspartate residue thought to coordinate ion binding directly. To alternate access to this ion-binding site, however, requires a surprisingly large rotation of the core domain, some 20° against the dimerization interface (Lee et al. 2013). A transmembrane lysine residue is essential for electrogenic transport in this and related Na+/H+ antiporters(Uzdavinys et al. 2017).
Example: NapA of Thermus thermophilus
Substrates: sodium(1+), hydron
Protein: TTH_RS07455 (Q5SIA2) - Na(+)/H(+) antiporter - Thermus thermophilus (strain HB8 / ATCC 27634 / DSM 579) - 13 TMS
Structures: 5BZ2, 5BZ3

2.A.37.3.1  Bacterial CPA2 homologue
Example: CPA2 homologue of Myxococcus xanthus [δ-Proteobacteria]
Protein: MXAN_RS18685 (Q1D5P4) - Putative transporter - Myxococcus xanthus (strain DK 1622) - 14 TMS

2.A.37.3.2  Monovalent cation antiporter with CBS domain pair of 577 aas.
Example: CPA protein of Pelobacter carbinolicus
Substrates: cation
Protein: Q3A884 - Monovalent cation antiporter, CBS domain pair-containing, putative - Pelobacter carbinolicus (strain DSM 2380 / Gra Bd 1) - 13 TMS

2.A.37.3.3  Putative Na+:H+ antiporter of 438 aas and 13 TMSs.
Example: NHA protein of Salinispira pacifica
Substrates: sodium(1+), hydron
Protein: V5WD80 - Putative Na(+)/H(+) antiporter - Salinispira pacifica - 13 TMS

2.A.37.4.1  K+:H+ antiporter, Kha1 (YJL094c)
Example: Kha1 of Saccharomyces cerevisiae [Yeast]
Substrates: potassium(1+), hydron
Protein: KHA1 (P40309) - K(+)/H(+) antiporter 1 - Saccharomyces cerevisiae (strain ATCC 204508 / S288c) (Baker's yeast) - 12 TMS - Membrane / Multi-pass membrane protein
PMIDs: 7985424, 8641269, 14562106, 16847258, 17330950, 18407956
Pfam: PF00999

2.A.37.4.2  Endosome and prevacuole K+:H+ antiporter, CHX17. Mediates potassium ion and pH homeomeostasis, thereby influencing membrane trafficking (Chanroj et al. 2011).
Example: CHX17 of Arabidopsis thaliana (AAX49545) [Plants]
Substrates: potassium(1+), hydron
Protein: CHX17 (Q9SUQ7) - Cation/H(+) antiporter 17 - Arabidopsis thaliana (Mouse-ear cress) - 13 TMS - Cell membrane / Multi-pass membrane protein
PMIDs: 10617198, 17869214, 15347787
Pfam: PF00999

2.A.37.4.3  Plasma membrane K+ uptake transporter, CHX13 (Km ≈ 150μM; expressed in roots) (Zhao et al., 2008)
Example: CHX13 of Arabidopsis thaliana (O22920) [Viridiplantae]
Substrates: potassium(1+)
Protein: CHX13 (O22920) - Cation/H(+) symporter 13 - Arabidopsis thaliana (Mouse-ear cress) - 14 TMS - Cell membrane / Multi-pass membrane protein
PMIDs: 15347787, 18676662, 10617197
Pfam: PF00999

2.A.37.4.4  CHX08 cation:H+ antiporter (expressed in pollen; Bock et al., 2006) (most like 2.A.37.4.3; 29% identity)
Example: CHX08 of Arabidopsis thaliana (Q58P71) [Plants]
Substrates: hydron, cation
Protein: CHX8 (Q58P71) - Cation/H(+) antiporter 8 - Arabidopsis thaliana (Mouse-ear cress) - 12 TMS - Membrane / Multi-pass membrane protein
PMIDs: 15347787
Pfam: PF00999

2.A.37.4.5  Cation/H(+) antiporter 23, chloroplastic (Protein CATION/H+ EXCHANGER 23) (AtCHX23)
Example: CHX23 of Arabidopsis thaliana [Plants]
Substrates: hydron, cation
Protein: CHX23 (Q8VYD4) - Cation/H(+) antiporter 23, chloroplastic - Arabidopsis thaliana (Mouse-ear cress) - 14 TMS - Plastid / Multi-pass membrane protein
PMIDs: 11130712, 14593172, 15347787, 11500563, 15220473, 21239645, 21976771
Pfam: PF00999

2.A.37.4.6  Cation/H(+) antiporter 26 (Protein CATION/H+ EXCHANGER 26) (AtCHX26)
Example: CHX26 of Arabidopsis thaliana [Plants]
Substrates: hydron, cation
Protein: CHX26 (Q9M008) - Cation/H(+) antiporter 26 - Arabidopsis thaliana (Mouse-ear cress) - 12 TMS - Membrane / Multi-pass membrane protein
PMIDs: 11130714, 11500563, 15347787
Pfam: PF00999

2.A.37.4.7  Cation/H(+) antiporter 1 (Protein CATION/H+ EXCHANGER 1) (AtCHX1)
Example: CHX1 of Arabidopsis thaliana [Plants]
Substrates: potassium(1+), hydron, cation
Protein: CHX1 (Q9SA37) - Cation/H(+) antiporter 1 - Arabidopsis thaliana (Mouse-ear cress) - 14 TMS - Membrane / Multi-pass membrane protein
PMIDs: 15347787, 11130712, 11500563
Pfam: PF00999

2.A.37.4.8  Endoplasmic reticular K+/H+ antiporter, CHX20. Maintains pH and K+ homeostasis in guard cells. Plays a critical role in osmoregulation through the control of stomates opening. Regulates alkaline pH-sensitive growth and influences membrane trafficking (Chanroj et al. 2011).
Example: CHX20 of Arabidopsis thaliana [Plants]
Substrates: potassium(1+), hydron
Protein: CHX20 (Q9M353) - Cation/H(+) antiporter 20 - Arabidopsis thaliana (Mouse-ear cress) - 11 TMS - Endomembrane system / Multi-pass membrane protein

2.A.37.5.1  The bidirectional K+/NH4+ transporter, AmhT (ammonium homeostasis transporter) (Fujisawa et al., 2007)
Example: AmhTM of Bacillus pseudoforinus AmhT (390 aas) (O50576) AmhM (167 aas) (O50575) [Bacteria]
Substrates: potassium(1+), ammonium
Proteins: amhM (O50575) - Ammonium/H(+) antiporter subunit AmhM - Alkalihalophilus pseudofirmus (strain ATCC BAA-2126 / JCM 17055 / OF4) (Bacillus pseudofirmus) - Cell membrane / Multi-pass membrane protein; amhT (O50576) - Ammonium/H(+) antiporter subunit AmhT - Alkalihalophilus pseudofirmus (strain ATCC BAA-2126 / JCM 17055 / OF4) (Bacillus pseudofirmus) - 13 TMS - Cell membrane / Single-pass membrane protein
PMIDs: 12923086
Pfam: PF00999, PF02080

2.A.37.5.2  The K +/H+ antiporter, YhaTU (Fujisawa et al., 2007)
Example: YhaTU of Bacillus subtilis YhaT (165 aas) (O07535) YhaU (408 aas) (O07536) [Bacteria]
Substrates: potassium(1+), hydron
Proteins: khtT (O07535) - K(+)/H(+) antiporter subunit KhtT - Bacillus subtilis (strain 168) - Cell membrane / Peripheral membrane protein / Cytoplasmic side; khtU (O07536) - K(+)/H(+) antiporter subunit KhtU - Bacillus subtilis (strain 168) - 13 TMS - Cell membrane
PMIDs: 9579061, 9384377, 14987767, 17679694
Pfam: PF02080, PF00999

2.A.37.5.3  
Substrates: potassium(1+), hydron
Protein: WP_003416933.1